Ercc4 (MGI:MGI:1354163)
GO-CAM causal activity model. Organism: Mus musculus.

Annotated activities:
- Ercc4 has TFIID-class transcription factor complex binding [direct assay: PMID 22323595]
- Ercc4 acts causally upstream of or within DNA repair (occurs in fibroblast; occurs in embryo) [mutant phenotype: PMID 14729965]
- Ercc4 acts causally upstream of or within UV protection [mutant phenotype: PMID 14729965]
- Ercc4 acts causally upstream of or within nucleotide-excision repair [sequence orthology: PMID 10644440]
- Ercc4 acts causally upstream of or within regulation of autophagy [mutant phenotype: PMID 18443001]
- Ercc4 has promoter-specific chromatin binding [direct assay: PMID 22323595]
Other statements:
- Ercc4 (part of nucleotide-excision repair complex) [sequence orthology: PMID 10644440]